Physiome JSim model: FourSeg_wPleuralPress_0

MODEL NUMBER: 0142 MODEL NAME: FourSeg_wPleuralPress SHORT DESCRIPTION: Four segment (larynx, trachea, bronchi, alveoli) pressure-flow model represents the respiratory system and it is driven by pleural pressure. ******************************************************************** FIGURE: mouth larynx trachea bronchi alveoli
F1 R1 p1 F2 R2 p2 F3 R3 p3 F4 R4 p4 .-----^^^^-----.-----^^^^-----.-----^^^^-----.-----^^^^-----. | | | | | | | | | | | | | | | | _____ Com1 _____ Com2 _____ Com3 _____ Com4 | _____ V1 _____ V2 _____ V3 _____ V4 | | F11 | F21 | F31 | F41 | | | | | | | | | | .--------------. .--------------.--------------. | | ----- | --- /---\ . |pB | \---/ | ----- --- . LEGEND:
|| _____ || or _____ = Compliance ||
> | ----- ^^^^ or > = Resistance .|| or --- = Ground > | .
/---\ |pB | = Pressure generator \---/
DETAILED DESCRIPTION: This model represents the airway with four segments: the larynx, trachea, bronchi, and alveoli. The pressure is applied to the compliances, Com2, Com3, Com4, of the three segments that are within the chest cavity.
SHORTCOMINGS/GENERAL COMMENTS: - Specific inadequacies or next level steps
KEY WORDS: Respiratory System, Airway, Pleural pressure, Respiratory mechanics
REFERENCES: Rideout V. C., Mathematical and Computer Modeling of Physiological Systems, Prentice Hall, 1991, p137-143
REVISION HISTORY: Original Author : fgao Date: 22/may/08 Revised by: BEJ Date:21jun11 : Update comment format


Rules and equations
- p1 = (V1 - V10) / Com1
- p2 = pB + (V2 - V20) / Com2
- p3 = pB + (V3 - V30) / Com3
- p4 = pB + (V4 - V40) / Com4
- pBM = pB * 0.00101746
- p1M = p1 * 0.00101746
- p2M = p2 * 0.00101746
- p3M = p3 * 0.00101746
- p4M = p4 * 0.00101746
- F1 = p1 / R1 * (-1)
- F2 = (p1 - p2) / R2
- F3 = (p2 - p3) / R3
- F4 = (p3 - p4) / R4
- F11 = F1 - F2
- F21 = F2 - F3
- F31 = F3 - F4
- F41 = F4
- d(V1)/dt = F11
- d(V2)/dt = F21
- d(V3)/dt = F31
- d(V4)/dt = F41
- VT = V1 + V2 + V3 + V4

Parameters
V20 = 8 ml; V4 ml; V3 ml; V2 ml; V1 ml; Com4 = 0.2 ml/dyn*cm^2; Com3 = 0.013 ml/dyn*cm^2; V10 = 30 ml; Com2 = 0.004 ml/dyn*cm^2; Com1 = 0.0013 ml/dyn*cm^2; V40 = 400 ml; R4 = 0.08 dyn/cm^2*sec/ml
R3 = 0.3 dyn/cm^2*sec/ml; R2 = 0.33 dyn/cm^2*sec/ml; R1 = 1 dyn/cm^2*sec/ml; pB dyn/cm^2; V30 = 18 ml

Initial assignments
- V1 = V10
- V2 = V20
- V3 = V30
- V4 = V40